# CD164 antigen
KEGG ortholog K06546
Symbol: CD164, MGC24

Pathways
Lysosome (map04142)

Diseases
Deafness, autosomal dominant (H00604)

Functional classification
KEGG Orthology (KO) > Brite Hierarchies > Protein families: signaling and cellular processes > CD molecules
CD molecules > Proteins

Genes in model organisms
Homo sapiens (human): CD164
Mus musculus (house mouse): Cd164
Rattus norvegicus (rat): Cd164
Danio rerio (zebrafish): cd164

References
Masuzawa Y et al. A novel core protein as well as polymorphic epithelial mucin carry peanut agglutinin binding sites in human gastric carcinoma cells: sequence analysis and examination of gene expression. J Biochem 112:609-15 (1992) PMID:1478919
Zannettino AC et al. The sialomucin CD164 (MGC-24v) is an adhesive glycoprotein expressed by human hematopoietic progenitors and bone marrow stromal cells that serves as a potent negative regulator of hematopoiesis. Blood 92:2613-28 (1998) PMID:9763543
